L-tryptophan biosynthesis in Xanthomonas citri pv. citri (strain 306)

Class: Amino-acid biosynthesis

Sub-pathway: L-tryptophan from chorismate
Step 2 of 5: Anthranilate phosphoribosyltransferase, gene trpD (XAC0480), UniProt Q8PQ48, EC 2.4.2.18
  N-(5-phospho-beta-D-ribosyl)anthranilate + diphosphate = 5-phospho-alpha-D-ribose 1-diphosphate + anthranilate [RHEA:11768]
  Cofactors: Mg(2+)
  Evidence for the pathway: by sequence model
Step 3 of 5: N-(5'-phosphoribosyl)anthranilate isomerase, gene trpF (XAC2719), UniProt Q8PJ26, EC 5.3.1.24
  N-(5-phospho-beta-D-ribosyl)anthranilate = 1-(2-carboxyphenylamino)-1-deoxy-D-ribulose 5-phosphate [RHEA:21540]
  Evidence for the pathway: by sequence model
Step 4 of 5: Indole-3-glycerol phosphate synthase, gene trpC (XAC0481), UniProt Q8PQ47, EC 4.1.1.48
  1-(2-carboxyphenylamino)-1-deoxy-D-ribulose 5-phosphate + H(+) = (1S,2R)-1-C-(indol-3-yl)glycerol 3-phosphate + CO2 + H2O [RHEA:23476]
  Evidence for the pathway: by sequence model
Step 5 of 5: Tryptophan synthase alpha chain, gene trpA (XAC2716), UniProt Q8PJ29, EC 4.2.1.20
  (1S,2R)-1-C-(indol-3-yl)glycerol 3-phosphate + L-serine = D-glyceraldehyde 3-phosphate + L-tryptophan + H2O [RHEA:10532]
  Function: The alpha subunit is responsible for the aldol cleavage of indoleglycerol phosphate to indole and glyceraldehyde 3-phosphate.
  Evidence for the pathway: by sequence model
Step 5 of 5: Tryptophan synthase beta chain, gene trpB (XAC2717), UniProt Q8PJ28, EC 4.2.1.20
  (1S,2R)-1-C-(indol-3-yl)glycerol 3-phosphate + L-serine = D-glyceraldehyde 3-phosphate + L-tryptophan + H2O [RHEA:10532]
  Cofactors: pyridoxal 5'-phosphate
  Evidence for the pathway: by sequence model
